Possible Homo sapiens genes, matched automatically to the figure's text: TNF, NFKB1, IRF6

Caption: Possible mechanisms involved. (A) Expression of V1 is suppressed by siRNA; (B) TLR2 increases; (C) TLR2 and a second TLR (not involved in pathogen sensing) form a complex on the cell surface, inducing a severe reaction; (D) increased TLR2 located on the cell surface; (E) activation of the downstream NF-κB pathway; (F) increased release of TNF-α results in a more severe reaction. NF-κB, nuclear factor-κB; TNF-α, tumor necrosis factor-α, siRNA. small interfering RNA; ALI, acute lung injury; LPS, lipopolysaccharide; V1, versican V1.
Paper: Knockdown of versican V1 induces a severe inflammatory response in LPS-induced acute lung injury via the TLR2-NF-κB signaling pathway in C57BL/6J mice. LULU XU, et al. Mol Med Rep. 2016 Jun;13(6):5005-5012. PMC4878555, F5
Pathway figure: Possible mechanisms involved
